A compound

[Properties]
* Formula: C6H13O9P
* Exact mass: 260.0297
* Mol weight: 260.14

[Reactions]
* Sorbitol 6-phosphate + NADP+ <=> this compound + NADPH + H+ (R03234, EC 1.1.1.-)
* Protein N(pi)-phospho-L-histidine + L-Sorbose <=> Protein histidine + this compound (R04076, EC 2.7.1.206)

[Pathways]
* Fructose and mannose metabolism (map00051)
* Metabolic pathways (map01100)
* Phosphotransferase system (PTS) (map02060)

This compound is Sorbose 1-phosphate.
KEGG compound C02888
Also called: L-Sorbose 1P; L-xylo-Hexulose 1-phosphate; L-Sorbose 1-phosphate

[Cross-references]
* PubChem: 5819
* ChEBI: 38342
* KNApSAcK: C00019630
* J-GLOBAL: J2.743.651J
